Organism: Mus musculus
Source: TRRUST v2
Content: regulatory links found by sentence-based text mining and checked by hand

Repressed targets (1):
- Tollip (toll interacting protein): PMID 25687760

Transcription factor: Ezh1 (enhancer of zeste 1 polycomb repressive complex 2 subunit)
